Ortholog: tumor necrosis factor receptor superfamily member 19-like
KEGG ortholog K05156
Symbol: RELT, TNFRSF19L

Pathways
- Cytokine-cytokine receptor interaction (map04060)

Diseases
- Amelogenesis imperfecta (H00615)

Functional classification
- KEGG Orthology (KO) > Brite Hierarchies > Protein families: signaling and cellular processes > Cytokine receptors
- Cytokine receptors > Tumor necrosis factor receptors > TNF receptor superfamily

Genes in model organisms
- Homo sapiens (human): RELT
- Mus musculus (house mouse): Relt
- Rattus norvegicus (rat): Relt
- Danio rerio (zebrafish): relt

Cross-references
- GO: 0005031

References
- Sica GL et al. RELT, a new member of the tumor necrosis factor receptor superfamily, is selectively expressed in hematopoietic tissues and activates transcription factor NF-kappaB. Blood 97:2702-7 (2001) doi:10.1182/blood.V97.9.2702
